Left side:
- 15-methylhexadecanoate [isoheptadecanoate]: CHEBI:70838; formula C17H33O2, charge -1; SMILES CC(C)CCCCCCCCCCCCCC(=O)[O-]
- NADPH [NADPH(4−)]: CHEBI:57783; formula C21H26N7O17P3, charge -4; SMILES NC(=O)C1=CN([C@@H]2O[C@H](COP(=O)([O-])OP(=O)([O-])OC[C@H]3O[C@@H](n4cnc5c(N)ncnc54)[C@H](OP(=O)([O-])[O-])[C@@H]3O)[C@@H](O)[C@H]2O)C=CC1
- O2 [dioxygen]: CHEBI:15379; formula O2, charge 0; SMILES O=O
- H(+) [hydron]: CHEBI:15378; formula H, charge 1; SMILES [H+]
Right side:
- omega-hydroxy-15-methyl-hexadecanoate [ω-hydroxy-15-methylpalmitate]: CHEBI:83914; formula C17H33O3, charge -1; SMILES CC(CO)CCCCCCCCCCCCCC(=O)[O-]
- NADP(+) [NADP(3−)]: CHEBI:58349; formula C21H25N7O17P3, charge -3; SMILES NC(=O)c1ccc[n+]([C@@H]2O[C@H](COP(=O)([O-])OP(=O)([O-])OC[C@H]3O[C@@H](n4cnc5c(N)ncnc54)[C@H](OP(=O)([O-])[O-])[C@@H]3O)[C@@H](O)[C@H]2O)c1
- H2O [water]: CHEBI:15377; formula H2O, charge 0; SMILES O
Reaction SMILES (left to right): CC(C)CCCCCCCCCCCCCC(=O)[O-].NC(=O)C1=CN([C@@H]2O[C@H](COP(=O)([O-])OP(=O)([O-])OC[C@H]3O[C@@H](N4C=NC5=C4N=CN=C5N)[C@H](OP(=O)([O-])[O-])[C@@H]3O)[C@@H](O)[C@H]2O)C=CC1.O=O.[H+]>>CC(CO)CCCCCCCCCCCCCC(=O)[O-].NC(=O)C1=CC=C[N+]([C@@H]2O[C@H](COP(=O)([O-])OP(=O)([O-])OC[C@H]3O[C@@H](N4C=NC5=C4N=CN=C5N)[C@H](OP(=O)([O-])[O-])[C@@H]3O)[C@@H](O)[C@H]2O)=C1.[H]O[H]
Status: approved, chemically balanced.

Enzymes curated in Swiss-Prot (1 proteins, 1 organisms):
- Mycobacterium tuberculosis (strain ATCC 25618 / H37Rv): cyp124, Methyl-branched lipid omega-hydroxylase (P9WPP3; physiological direction left-to-right; experimental; PMID:19933331)

Literature: PMID:19933331

These participants make up RHEA:43956: 15-methylhexadecanoate + NADPH + O2 + H(+) = omega-hydroxy-15-methyl-hexadecanoate + NADP(+) + H2O
